# Transferred to 4.2.1.138
EC 3.7.1.15
Class: Hydrolases > Acting on carbon-carbon bonds > In ketonic substances

## Comment
- Transferred entry: (+)-caryolan-1-ol synthase. Now EC 4.2.1.138, (+)-caryolan-1-ol synthase

## History
- EC 3.7.1.15 created 2011, deleted 2013
